Phospholipid metabolism in Streptococcus pyogenes serotype M4 (strain MGAS10750)

Class: Lipid metabolism

Member: Phosphate acyltransferase, gene plsX (MGAS10750_Spy0020), UniProt Q1J941, EC 2.3.1.274
  a fatty acyl-[ACP] + phosphate = an acyl phosphate + holo-[ACP] [RHEA:42292]
  Location: Cytoplasm
  Evidence for the pathway: by sequence model
Member: Glycerol-3-phosphate acyltransferase, gene plsY (MGAS10750_Spy0802), UniProt Q1J722, EC 2.3.1.275
  an acyl phosphate + sn-glycerol 3-phosphate = a 1-acyl-sn-glycero-3-phosphate + phosphate [RHEA:34075]
  Location: Cell membrane; Multi-pass membrane protein
  Evidence for the pathway: by sequence model
